IGFR1, a possible target in tumor progression and metastasis
The role of endocytic Rab GTPases in regulation of growth factor signaling and the migration and invasion of tumor cells. N Porther, et al. Small GTPases. 2015 Jul-Sep;6(3):135-144. PMC4601184, F1

IGFR1, a possible target in tumor progression and metastasis. Illustration of the potential role of IGFR1 in mediating metastasis in breast cancer cells. IGF-1 ligand binds to IGFR1. The activated receptor is internalized; Rab5 is recruited leading to the formation of the early endosome and subsequent launching of the downstream endocytic machinery and MAPK pathway via the Shc/Sos/Ras complexes. The IGFR1 is later shuttled back to the plasma membrane via the recycling endosome (RE), or to the lysosome through the late endosome (LE). It is known that IGF-1 can also lead to the transactivation of the EGFR internalization of the EGFR and subsequent degradation of the receptor. Activation of the MAPK pathway led to the transcription and secretion of metalloproteinases such as MMP2 and MMP9, degradation of the basement membrane, actin polymerization and reorganization of integrin receptors.

Automatic matches of the figure's words to Homo sapiens gene names (unchecked): EGFR, EGF, IGF1, TF, MMP2, MMP9
